Receptor tyrosine kinase ROR1 ameliorates AB1–42 induced cytoskeletal instability and is regulated by the miR146a-NEAT1 nexus in Alzheimer’s disease
Receptor tyrosine kinase ROR1 ameliorates Aβ1–42 induced cytoskeletal instability and is regulated by the miR146a-NEAT1 nexus in Alzheimer’s disease. Kaushik Chanda, et al. Sci Rep. 2021;11:19254. PMC8479066, F6

Graphical Abstract: Cartoon representation of the molecular events cascade on exposure to Aβ1–42 in neuronal cells. Aβ1–42 has multifaceted effects on cells-1. Extracellular Aβ1–42 inhibits the levels of microtubule associated RTK ROR1, both at the transcript and protein levels thereby affecting the planar cell polarity pathway leading to the alteration of F:G actin dynamics. 2. Cytosolic Aβ1–42 affects microtubule dynamics by deregulation of MAP2. 3. Nuclear translocated Aβ1–42 up regulates the precursor miRNAs and NEAT1. Up regulated NEAT1 in the nucleus exerts a protective role by repressing miRNAs and stabilising p53. 4. The compounded effect of cytosolic and nuclear Aβ1–42 affects the mature miRNA pool, which targets and co-represses ROR1 and Vimentin.

Possible Homo sapiens genes, matched automatically to the figure's text: RHOA, ROCK2, MAP2, TH
